Organism: Halalkalibacterium halodurans (strain ATCC BAA-125 / DSM 18197 / FERM 7344 / JCM 9153 / C-125) (Bacillus halodurans)

Sub-pathway: (R)-pantoate from 3-methyl-2-oxobutanoate
Step 1 of 2: 3-methyl-2-oxobutanoate hydroxymethyltransferase, gene panB (BH1687), UniProt Q9KC87, EC 2.1.2.11
  (6R)-5,10-methylene-5,6,7,8-tetrahydrofolate + 3-methyl-2-oxobutanoate + H2O = 2-dehydropantoate + (6S)-5,6,7,8-tetrahydrofolate [RHEA:11824]
  Cofactors: Mg(2+)
  Location: Cytoplasm
  Evidence for the pathway: by sequence model

Sub-pathway: beta-alanine from L-aspartate
Step 1 of 1: Aspartate 1-decarboxylase, gene panD (BH1689), UniProt Q9KC85, EC 4.1.1.11
  L-aspartate + H(+) = beta-alanine + CO2 [RHEA:19497]
  Cofactors: pyruvate
  Location: Cytoplasm
  Function: Catalyzes the pyruvoyl-dependent decarboxylation of aspartate to produce beta-alanine.
  Evidence for the pathway: by sequence model

Sub-pathway: (R)-pantothenate from (R)-pantoate and beta-alanine
Step 1 of 1: Pantothenate synthetase, gene panC (BH1688), UniProt Q9KC86, EC 6.3.2.1
  (R)-pantoate + beta-alanine + ATP = (R)-pantothenate + AMP + diphosphate + H(+) [RHEA:10912]
  Location: Cytoplasm
  Evidence for the pathway: by sequence model

Pathway: (R)-pantothenate biosynthesis (cofactor biosynthesis) in Halalkalibacterium halodurans (strain ATCC BAA-125 / DSM 18197 / FERM 7344 / JCM 9153 / C-125) (Bacillus halodurans).
